salvage pathways of purines and their nucleosides
Organism: Saccharomyces cerevisiae S288C
Type: Gene Ontology causal activity model

Activities:
1. adenine deaminase activity, enabled by AAH1 [automatically integrated combinatorial: GO_REF:0000123]
   water + hydron + adenine => hypoxanthine + ammonium [GO_REF:0000123]
   occurs in: cytosol [GO_REF:0000123]
   part of: purine-containing compound salvage [GO_REF:0000123]
   provides input for step 8 (HPT1 hypoxanthine phosphoribosyltransferase activity) [automatically integrated combinatorial: GO_REF:0000123]

2. adenosine kinase activity, enabled by ADO1 [automatically integrated combinatorial: GO_REF:0000123]
   adenosine + ATP(4-) => hydron + adenosine 5'-monophosphate(2-) + ADP(3-) [GO_REF:0000123]
   occurs in: cytosol [GO_REF:0000123]
   part of: purine-containing compound salvage [GO_REF:0000123]
   provides input for step 6 (AMD1 AMP deaminase activity) [automatically integrated combinatorial: GO_REF:0000123]

3. guanine deaminase activity, enabled by GUD1 [automatically integrated combinatorial: GO_REF:0000123]
   water + hydron + guanine => 9H-xanthine + ammonium [GO_REF:0000123]
   occurs in: cytosol [GO_REF:0000123]
   part of: purine-containing compound salvage [GO_REF:0000123]
   provides input for step 4 (XPT1 xanthine phosphoribosyltransferase activity) [automatically integrated combinatorial: GO_REF:0000123]

4. xanthine phosphoribosyltransferase activity, enabled by XPT1 [automatically integrated combinatorial: GO_REF:0000123]
   9H-xanthine + 5-O-phosphonato-alpha-D-ribofuranosyl diphosphate(5-) => diphosphoric acid + 5'-xanthylate(2-) [GO_REF:0000123]
   occurs in: cytosol [GO_REF:0000123]
   part of: purine-containing compound salvage [GO_REF:0000123]

5. adenine phosphoribosyltransferase activity, enabled by APT1 [automatically integrated combinatorial: GO_REF:0000123]
   adenine + 5-O-phosphonato-alpha-D-ribofuranosyl diphosphate(5-) => diphosphoric acid + adenosine 5'-monophosphate(2-) [GO_REF:0000123]
   occurs in: cytosol [GO_REF:0000123]
   part of: purine-containing compound salvage [GO_REF:0000123]
   provides input for step 6 (AMD1 AMP deaminase activity) [automatically integrated combinatorial: GO_REF:0000123]

6. AMP deaminase activity, enabled by AMD1 [automatically integrated combinatorial: GO_REF:0000123]
   water + hydron + adenosine 5'-monophosphate(2-) => ammonium + IMP(2-) [GO_REF:0000123]
   occurs in: cytosol [GO_REF:0000123]
   part of: purine-containing compound salvage [GO_REF:0000123]

7. purine-nucleoside phosphorylase activity, enabled by PNP1 [automatically integrated combinatorial: GO_REF:0000123]
   inosine + hydrogenphosphate => hypoxanthine + alpha-D-ribose 1-phosphate(2-) [GO_REF:0000123]
   occurs in: cytosol [GO_REF:0000123]
   part of: purine-containing compound salvage [GO_REF:0000123]
   provides input for step 8 (HPT1 hypoxanthine phosphoribosyltransferase activity) [automatically integrated combinatorial: GO_REF:0000123]

8. hypoxanthine phosphoribosyltransferase activity, enabled by HPT1 [automatically integrated combinatorial: GO_REF:0000123]
   hypoxanthine + 5-O-phosphonato-alpha-D-ribofuranosyl diphosphate(5-) => diphosphoric acid + IMP(2-) [GO_REF:0000123]
   occurs in: cytosol [GO_REF:0000123]
   part of: purine-containing compound salvage [GO_REF:0000123]

9. hypoxanthine phosphoribosyltransferase activity, enabled by HPT1 [automatically integrated combinatorial: GO_REF:0000123]
   guanine + 5-O-phosphonato-alpha-D-ribofuranosyl diphosphate(5-) => diphosphoric acid + guanosine 5'-monophosphate(2-) [GO_REF:0000123]
   occurs in: cytosol [GO_REF:0000123]
   part of: purine-containing compound salvage [GO_REF:0000123]

Gene products: AAH1, ADO1, AMD1, APT1, GUD1, HPT1, PNP1, XPT1